Reaction catalysed:
- alpha-N-dichloroacetyl-p-aminophenylserinol + AH2 + 2 O2 = chloramphenicol + A + 2 H2O
Rhea reactions: alpha-N-dichloroacetyl-p-aminophenylserinol + AH2 + 2 O2 = chloramphenicol + A + 2 H2O (RHEA:58884)
Cofactors recorded on its proteins: Fe(2+) (1)
Pathways recorded on its proteins:
- Antibiotic biosynthesis (1)

Swiss-Prot proteins (1 in 1 organisms):
- Streptomyces venezuelae (strain ATCC 10712 / CBS 650.69 / DSM 40230 / JCM 4526 / NBRC 13096 / PD 04745): cmlI (F2RB83)

This is EC 1.14.99.67, alpha-N-dichloroacetyl-p-aminophenylserinol N-oxygenase.
Class: Oxidoreductases (EC 1.-.-.-) > Acting on paired donors, with incorporation or reduction of molecular oxygen. The oxygen incorporated need not be derived from O2 (EC 1.14.-.-) > Miscellaneous (EC 1.14.99.-)
Comments:
- The enzyme, isolated from the bacterium Streptomyces venezuelae, is involved in the biosynthesis of the antibiotic chloramphenicol.
- It contains a carboxylate-bridged binuclear non-heme iron cluster.
- The components of the native electron chain have not been identified, although the immediate donor is likely to be an iron-sulfur protein.
- The reaction mechanism involves formation of an extremely stable peroxo intermediate that catalyzes three individual two-electron oxidations via a hydroxylamine and a nitroso intermediates without releasing the intermediates. cf. EC 1.14.99.68.
